Anti-autophagic and anti-apoptotic pathway activated in human DCs by P
Disruption of Immune Homeostasis in Human Dendritic Cells via Regulation of Autophagy and Apoptosis by Porphyromonas gingivalis. Mohamed M. Meghil, et al. Front Immunol. 2019;10:2286. PMC6769118, F9

Anti-autophagic and anti-apoptotic pathway activated in human DCs by P. gingivalis and its fimbria proteins. Targeting the receptor DC-SIGN on human DCs by P. gingivalis Mfa1 fimbria results in the activation of Akt, which phosphorylates and inactivates FOXO1 resulting in anti-apoptotic DCs phenotype, thereby extending the lifespan of host DCs. The activation of Akt results also in activation of Akt/mTOR signaling axis, which inhibits antimicrobial autophagic machinery in human DCs, resulting in survival of intracellular P. gingivalis.

Candidate Homo sapiens genes, from OCR of the figure and alias matching: TLR1, TLR2, ULK1, ATG13
